Interactions between modified host cell membrane and endothelial cell

Organism: Plasmodium falciparum 3D7
Source: Malaria Parasite Metabolic Pathways (MPMP)

Category: Cell-Cell Interactions > Cytoadherence

Roles in the map and the genes that fill them:
- clag3: PF3D7_0302500 (cytoadherence linked asexual protein 3.1)
- clag9: PF3D7_0220800 (cytoadherence linked asexual protein 2)
- clag9: PF3D7_0935800 (cytoadherence linked asexual protein 9)
- DnaJ: PF3D7_0409400 (chaperone protein dnaj; heat shock protein 40)
- EMMA1: PF3D7_1134300 (erythrocyte membrane and merozoite antigen emma1)
- FIKK4.2: PF3D7_0424700 (serine/threonine protein kinase, FIKK family)
- heat shock protein 40: PF3D7_0501100 (co-chaperone j domain protein jdp)
- Hsp70-x: PF3D7_0831700 (PfHsp70-x)
- KAHRP: PF3D7_0202000 (knob-associated histidine-rich protein)
- LyMP: PF3D7_0532400 (lysine-rich membrane-associated PHISTb protein)
- MAHRP1: PF3D7_1370300 (membrane associated histidine-rich protein)
- MAHRP2: PF3D7_1353200 (membrane associated histidine-rich protein 2)
- Pf332: PF3D7_1149000 (antigen 332, DBL-like protein)
- PfEMP1: PF3D7_0100500 (erythrocyte membrane protein 1 (PfEMP1), exon 1, pseudogene); PF3D7_0413400 (erythrocyte membrane protein 1 (PfEMP1), exon 1, pseudogene)
- PfEMP1: PF3D7_0101700 (erythrocyte membrane protein 1 (PfEMP1), exon 2, pseudogene); PF3D7_0114400 (erythrocyte membrane protein 1 (PfEMP1), exon 2, pseudogene); PF3D7_0300300 (erythrocyte membrane protein 1 (PfEMP1), exon 2, pseudogene); PF3D7_0323900 (erythrocyte membrane protein 1 (PfEMP1), exon 2, pseudogene); PF3D7_0324700 (erythrocyte membrane protein 1 (PfEMP1), exon 2, pseudogene); PF3D7_0833300 (erythrocyte membrane protein 1 (PfEMP1), exon 2, pseudogene); PF3D7_0900800 (erythrocyte membrane protein 1 (PfEMP1), exon 2, pseudogene); PF3D7_1219500 (erythrocyte membrane protein 1 (PfEMP1), exon 2, pseudogene)
- PfEMP1: PF3D7_0115500 (erythrocyte membrane protein 1 (PfEMP1), pseudogene); PF3D7_0221900 (erythrocyte membrane protein 1 (PfEMP1), pseudogene); PF3D7_0302300 (erythrocyte membrane protein 1 (PfEMP1), pseudogene); PF3D7_0500200 (erythrocyte membrane protein 1 (PfEMP1), pseudogene); PF3D7_0532700 (erythrocyte membrane protein 1 (PfEMP1), pseudogene); PF3D7_0600100 (erythrocyte membrane protein 1 (PfEMP1), pseudogene); PF3D7_0601400 (erythrocyte membrane protein 1 (PfEMP1), pseudogene); PF3D7_0631200 (erythrocyte membrane protein 1 (PfEMP1), pseudogene); PF3D7_0713300 (erythrocyte membrane protein 1 (PfEMP1), pseudogene); PF3D7_0732100 (erythrocyte membrane protein 1 (PfEMP1), pseudogene); PF3D7_1219400 (erythrocyte membrane protein 1 (PfEMP1), pseudogene); PF3D7_1240200 (erythrocyte membrane protein 1 (PfEMP1), pseudogene)
- PfEMP1: PF3D7_0115700 (erythrocyte membrane protein 1, PfEMP1); PF3D7_0200100 (erythrocyte membrane protein 1, PfEMP1); PF3D7_0223500 (erythrocyte membrane protein 1, PfEMP1); PF3D7_0300100 (erythrocyte membrane protein 1, PfEMP1); PF3D7_0324900 (erythrocyte membrane protein 1, PfEMP1); PF3D7_0400100 (erythrocyte membrane protein 1, PfEMP1); PF3D7_0400400 (erythrocyte membrane protein 1, PfEMP1); PF3D7_0412400 (erythrocyte membrane protein 1, PfEMP1); PF3D7_0412700 (erythrocyte membrane protein 1, PfEMP1); PF3D7_0412900 (erythrocyte membrane protein 1, PfEMP1); PF3D7_0413100 (erythrocyte membrane protein 1, PfEMP1); PF3D7_0420700 (erythrocyte membrane protein 1, PfEMP1); PF3D7_0420900 (erythrocyte membrane protein 1, PfEMP1); PF3D7_0421100 (erythrocyte membrane protein 1, PfEMP1); PF3D7_0421300 (erythrocyte membrane protein 1, PfEMP1); PF3D7_0425800 (erythrocyte membrane protein 1, PfEMP1); PF3D7_0426000 (erythrocyte membrane protein 1, PfEMP1); PF3D7_0500100 (erythrocyte membrane protein 1, PfEMP1); PF3D7_0600200 (erythrocyte membrane protein 1, PfEMP1); PF3D7_0600400 (erythrocyte membrane protein 1, PfEMP1); PF3D7_0617400 (erythrocyte membrane protein 1, PfEMP1); PF3D7_0632500 (erythrocyte membrane protein 1, PfEMP1); PF3D7_0632800 (erythrocyte membrane protein 1, PfEMP1); PF3D7_0700100 (erythrocyte membrane protein 1, PfEMP1); PF3D7_0711700 (erythrocyte membrane protein 1, PfEMP1); PF3D7_0712000 (erythrocyte membrane protein 1, PfEMP1); PF3D7_0712300 (erythrocyte membrane protein 1, PfEMP1); PF3D7_0712400 (erythrocyte membrane protein 1, PfEMP1); PF3D7_0712600 (erythrocyte membrane protein 1, PfEMP1); PF3D7_0712800 (erythrocyte membrane protein 1, PfEMP1); PF3D7_0712900 (erythrocyte membrane protein 1, PfEMP1); PF3D7_0733000 (erythrocyte membrane protein 1, PfEMP1); PF3D7_0800100 (erythrocyte membrane protein 1, PfEMP1); PF3D7_0800200 (erythrocyte membrane protein 1, PfEMP1); PF3D7_0800300 (erythrocyte membrane protein 1, PfEMP1); PF3D7_0808600 (erythrocyte membrane protein 1, PfEMP1); PF3D7_0808700 (erythrocyte membrane protein 1, PfEMP1); PF3D7_0809100 (erythrocyte membrane protein 1, PfEMP1); PF3D7_0833500 (erythrocyte membrane protein 1, PfEMP1); PF3D7_0900100 (erythrocyte membrane protein 1, PfEMP1); PF3D7_0937600 (erythrocyte membrane protein 1, PfEMP1); PF3D7_0937800 (erythrocyte membrane protein 1, PfEMP1); PF3D7_1000100 (erythrocyte membrane protein 1, PfEMP1); PF3D7_1041300 (erythrocyte membrane protein 1, PfEMP1); PF3D7_1100100 (erythrocyte membrane protein 1, PfEMP1); PF3D7_1100200 (erythrocyte membrane protein 1, PfEMP1); PF3D7_1150400 (erythrocyte membrane protein 1, PfEMP1); PF3D7_1200100 (erythrocyte membrane protein 1, PfEMP1); PF3D7_1200400 (erythrocyte membrane protein 1, PfEMP1); PF3D7_1200600 (erythrocyte membrane protein 1, PfEMP1); PF3D7_1219300 (erythrocyte membrane protein 1, PfEMP1); PF3D7_1240300 (erythrocyte membrane protein 1, PfEMP1); PF3D7_1240400 (erythrocyte membrane protein 1, PfEMP1); PF3D7_1240600 (erythrocyte membrane protein 1, PfEMP1); PF3D7_1240900 (erythrocyte membrane protein 1, PfEMP1); PF3D7_1255200 (erythrocyte membrane protein 1, PfEMP1); PF3D7_1300100 (erythrocyte membrane protein 1, PfEMP1); PF3D7_1300300 (erythrocyte membrane protein 1, PfEMP1); PF3D7_1373500 (erythrocyte membrane protein 1, PfEMP1)
- PfEMP1: PF3D7_0200300 (erythrocyte membrane protein 1 (PfEMP1), exon 2); PF3D7_0223300 (erythrocyte membrane protein 1 (PfEMP1), exon 2); PF3D7_0600600 (erythrocyte membrane protein 1 (PfEMP1), exon 2)
- PfEMP1: PF3D7_0200800 (erythrocyte membrane protein 1 (PfEMP1), truncated); PF3D7_1000900 (erythrocyte membrane protein 1 (PfEMP1), truncated)
- PfEMP1: PF3D7_0421600 (erythrocyte membrane protein 1 (PfEMP1)-like pseudogene)
- PfEMP1: PF3D7_0533100 (erythrocyte membrane protein 1 PfEMP1 VAR-UPSA2)
- PfEMP1: PF3D7_1101000 (erythrocyte membrane protein 1 (pfemp1), pseudogene); PF3D7_1300800 (erythrocyte membrane protein 1 (pfemp1), pseudogene)
- PfEMP1: PF3D7_1101900 (erythrocyte membrane protein 1 (PFEMP1), pseudogene); PF3D7_1480100 (erythrocyte membrane protein 1 (PFEMP1), pseudogene)
- PfEMP1: PF3D7_1400100 (erythrocyte membrane protein 1 (PfEMP1), truncated, pseudogene)
- PfEMP2: PF3D7_0500800 (erythrocyte membrane protein 2 mature parasite-infected erythrocyte surface antigen)
- PfEMP3: PF3D7_0201900 (erythrocyte membrane protein 3)
- PHISTa: PF3D7_0402000 (Plasmodium exported protein (PHISTa), unknown function)
- PHISTb: PF3D7_0424600 (plasmodium exported protein (phistb))
- PTP1: PF3D7_0731100 (gametocyte exported protein 11 EMP1-trafficking protein)
- RESA: PF3D7_0102200 (ring-infected erythrocyte surface antigen)
- REX1: PF3D7_0935900 (ring-exported protein 1)
- REX2: PF3D7_0936000 (ring-exported protein 2)
- RIFIN: PF3D7_0100600 (rifin PIR protein); PF3D7_0100900 (rifin PIR protein); PF3D7_0101000 (rifin PIR protein); PF3D7_0114700 (rifin PIR protein); PF3D7_0115200 (rifin PIR protein); PF3D7_0200500 (rifin PIR protein); PF3D7_0200700 (rifin PIR protein); PF3D7_0201000 (rifin PIR protein); PF3D7_0222500 (rifin PIR protein); PF3D7_0223400 (rifin PIR protein); PF3D7_0300500 (rifin PIR protein); PF3D7_0300800 (rifin PIR protein); PF3D7_0400300 (rifin PIR protein); PF3D7_0400500 (rifin PIR protein); PF3D7_0425700 (rifin PIR protein); PF3D7_0600700 (rifin PIR protein); PF3D7_0617700 (rifin PIR protein); PF3D7_0713000 (rifin PIR protein); PF3D7_0732200 (rifin PIR protein); PF3D7_0732500 (rifin PIR protein); PF3D7_0808900 (rifin PIR protein); PF3D7_0833100 (rifin PIR protein); PF3D7_0833200 (rifin PIR protein); PF3D7_0833400 (rifin PIR protein); PF3D7_0900200 (rifin PIR protein); PF3D7_0900400 (rifin PIR protein); PF3D7_0901300 (rifin PIR protein); PF3D7_0937300 (rifin PIR protein); PF3D7_0937500 (rifin PIR protein); PF3D7_0937700 (rifin PIR protein); PF3D7_1000300 (rifin PIR protein); PF3D7_1000400 (rifin PIR protein); PF3D7_1000500 (rifin PIR protein); PF3D7_1000600 (rifin PIR protein); PF3D7_1041100 (rifin PIR protein); PF3D7_1041200 (rifin PIR protein); PF3D7_1150200 (rifin PIR protein); PF3D7_1255000 (rifin PIR protein); PF3D7_1300200 (rifin PIR protein); PF3D7_1300500 (rifin PIR protein); PF3D7_1300600 (rifin PIR protein); PF3D7_1400500 (rifin PIR protein); PF3D7_1400600 (rifin PIR protein); PF3D7_1400800 (rifin PIR protein); PF3D7_1479400 (rifin PIR protein); PF3D7_1479700 (rifin PIR protein); PF3D7_1480000 (rifin PIR protein)
- RIFIN: PF3D7_0100800 (PIR protein rifin); PF3D7_0101600 (PIR protein rifin); PF3D7_0101900 (PIR protein rifin); PF3D7_0115600 (PIR protein rifin); PF3D7_0200200 (PIR protein rifin); PF3D7_0200600 (PIR protein rifin); PF3D7_0201200 (PIR protein rifin); PF3D7_0223100 (PIR protein rifin); PF3D7_0400700 (PIR protein rifin); PF3D7_0401600 (PIR protein rifin); PF3D7_0413200 (PIR protein rifin); PF3D7_0425900 (PIR protein rifin); PF3D7_0500500 (PIR protein rifin); PF3D7_0532900 (PIR protein rifin); PF3D7_0600500 (PIR protein rifin); PF3D7_0632300 (PIR protein rifin); PF3D7_0700200 (PIR protein rifin); PF3D7_0701800 (PIR protein rifin); PF3D7_0732300 (PIR protein rifin); PF3D7_0732400 (PIR protein rifin); PF3D7_0732900 (PIR protein rifin); PF3D7_0800500 (PIR protein rifin); PF3D7_0808800 (PIR protein rifin); PF3D7_0832500 (PIR protein rifin); PF3D7_0832800 (PIR protein rifin); PF3D7_0833000 (PIR protein rifin); PF3D7_0900300 (PIR protein rifin); PF3D7_1000200 (PIR protein rifin); PF3D7_1040700 (PIR protein rifin); PF3D7_1040800 (PIR protein rifin); PF3D7_1040900 (PIR protein rifin); PF3D7_1041000 (PIR protein rifin); PF3D7_1101100 (PIR protein rifin); PF3D7_1150000 (PIR protein rifin); PF3D7_1200200 (PIR protein rifin); PF3D7_1200300 (PIR protein rifin); PF3D7_1300400 (PIR protein rifin); PF3D7_1300700 (PIR protein rifin); PF3D7_1372600 (PIR protein rifin); PF3D7_1372700 (PIR protein rifin); PF3D7_1373100 (PIR protein rifin); PF3D7_1373300 (PIR protein rifin); PF3D7_1373400 (PIR protein rifin); PF3D7_1400200 (PIR protein rifin); PF3D7_1400400 (PIR protein rifin); PF3D7_1479600 (PIR protein rifin)
- RIFIN: PF3D7_0115300 (rifin); PF3D7_0222600 (rifin); PF3D7_0222700 (rifin); PF3D7_0223200 (rifin); PF3D7_0300200 (rifin); PF3D7_0300700 (rifin); PF3D7_0324400 (rifin); PF3D7_0324500 (rifin); PF3D7_0324800 (rifin); PF3D7_0400900 (rifin); PF3D7_0401000 (rifin); PF3D7_0401200 (rifin); PF3D7_0401300 (rifin); PF3D7_0401400 (rifin); PF3D7_0413300 (rifin); PF3D7_0421200 (rifin); PF3D7_0500400 (rifin); PF3D7_0600300 (rifin); PF3D7_0631800 (rifin); PF3D7_0632000 (rifin); PF3D7_0632100 (rifin); PF3D7_0632200 (rifin); PF3D7_0632400 (rifin); PF3D7_0632700 (rifin); PF3D7_0700300 (rifin); PF3D7_0700500 (rifin); PF3D7_0732700 (rifin); PF3D7_0900500 (rifin); PF3D7_0900600 (rifin); PF3D7_0900700 (rifin); PF3D7_0901000 (rifin); PF3D7_0901100 (rifin); PF3D7_0901400 (rifin); PF3D7_0901500 (rifin); PF3D7_0937400 (rifin); PF3D7_1040000 (rifin); PF3D7_1040100 (rifin); PF3D7_1040300 (rifin); PF3D7_1040400 (rifin); PF3D7_1040500 (rifin); PF3D7_1040600 (rifin); PF3D7_1100300 (rifin); PF3D7_1100400 (rifin); PF3D7_1100500 (rifin); PF3D7_1101200 (rifin); PF3D7_1101300 (rifin); PF3D7_1149800 (rifin); PF3D7_1150300 (rifin); PF3D7_1200500 (rifin); PF3D7_1253700 (rifin); PF3D7_1254000 (rifin); PF3D7_1254200 (rifin); PF3D7_1254400 (rifin); PF3D7_1254500 (rifin); PF3D7_1254700 (rifin); PF3D7_1254800 (rifin); PF3D7_1255100 (rifin); PF3D7_1400300 (rifin); PF3D7_1479800 (rifin)
- RIFIN: PF3D7_0222400 (rifin, pseudogene); PF3D7_0402500 (rifin, pseudogene); PF3D7_0402700 (rifin, pseudogene); PF3D7_0412600 (rifin, pseudogene); PF3D7_0421500 (rifin, pseudogene); PF3D7_0500300 (rifin, pseudogene); PF3D7_0500700 (rifin, pseudogene); PF3D7_0533000 (rifin, pseudogene); PF3D7_0600800 (rifin, pseudogene); PF3D7_0600900 (rifin, pseudogene); PF3D7_0631700 (rifin, pseudogene); PF3D7_0632600 (rifin, pseudogene); PF3D7_0701300 (rifin, pseudogene); PF3D7_0711900 (rifin, pseudogene); PF3D7_0712200 (rifin, pseudogene); PF3D7_0712500 (rifin, pseudogene); PF3D7_0832100 (rifin, pseudogene); PF3D7_1101400 (rifin, pseudogene); PF3D7_1150100 (rifin, pseudogene); PF3D7_1240700 (rifin, pseudogene); PF3D7_1253600 (rifin, pseudogene); PF3D7_1301000 (rifin, pseudogene)
- RIFIN: PF3D7_0300900 (stevor)
- RIFIN: PF3D7_0314800 (conserved Plasmodium protein, unknown function)
- RIFIN: PF3D7_0402600 (PIR protein stevor); PF3D7_0425500 (PIR protein stevor)
- RIFIN: PF3D7_0805200 (IMC-associated apicomplexan protein, putative gamete release protein, putative)
- SBP1: PF3D7_0501300 (skeleton-binding protein 1)
- SEMP1: PF3D7_0702400 (small exported membrane protein 1)
- STEVOR: PF3D7_0101800 (stevor PIR protein); PF3D7_0115400 (stevor PIR protein); PF3D7_0200400 (stevor PIR protein); PF3D7_0201300 (stevor PIR protein); PF3D7_0631900 (stevor PIR protein); PF3D7_0700400 (stevor PIR protein); PF3D7_0832600 (stevor PIR protein); PF3D7_0832900 (stevor PIR protein); PF3D7_0900900 (stevor PIR protein); PF3D7_1149900 (stevor PIR protein); PF3D7_1254600 (stevor PIR protein); PF3D7_1372800 (stevor PIR protein); PF3D7_1400700 (stevor PIR protein); PF3D7_1479900 (stevor PIR protein)
- STEVOR: PF3D7_0102100 (stevor, pseudogene); PF3D7_0114600 (stevor, pseudogene); PF3D7_0200900 (stevor, pseudogene); PF3D7_0401500 (stevor, pseudogene); PF3D7_0500600 (stevor, pseudogene); PF3D7_0700700 (stevor, pseudogene); PF3D7_1000800 (stevor, pseudogene); PF3D7_1100700 (stevor, pseudogene); PF3D7_1372500 (stevor, pseudogene)
- STEVOR: PF3D7_0221400 (PIR protein stevor); PF3D7_0222800 (PIR protein stevor); PF3D7_0300400 (PIR protein stevor); PF3D7_0324600 (PIR protein stevor); PF3D7_0400800 (PIR protein stevor); PF3D7_0617600 (PIR protein stevor); PF3D7_0732000 (PIR protein stevor); PF3D7_0832000 (PIR protein stevor); PF3D7_0832400 (PIR protein stevor); PF3D7_0901600 (PIR protein stevor); PF3D7_1040200 (PIR protein stevor); PF3D7_1254100 (PIR protein stevor); PF3D7_1254300 (PIR protein stevor); PF3D7_1300900 (PIR protein stevor); PF3D7_1479500 (PIR protein stevor)
- STEVOR: PF3D7_0617500 (rifin, pseudogene)
- Surfin: PF3D7_0113100 (surface-associated interspersed protein 1.1 (SURFIN 1.1))
- Surfin: PF3D7_0113600 (surface-associated interspersed protein 1.2 (SURFIN 1.2), pseudogene)
- Surfin: PF3D7_0115000 (surface-associated interspersed protein 1.3 (SURFIN 1.3))
- Surfin: PF3D7_0402200 (surface-associated interspersed protein 4.1 (SURFIN 4.1), pseudogene)
- Surfin: PF3D7_0424400 (surface-associated interspersed protein 4.2 (SURFIN 4.2))
- Surfin: PF3D7_0800700 (surface-associated interspersed protein 8.3 (SURFIN 8.3))
- Surfin: PF3D7_0830800 (surface-associated interspersed protein 8.2 (SURFIN 8.2))
- Surfin: PF3D7_0831100 (surface-associated interspersed protein 8.1 (SURFIN 8.1))
- Surfin: PF3D7_1301800 (surface-associated interspersed protein 13.1 (SURFIN 13.1), pseudogene)
- Surfin: PF3D7_1477600 (surface-associated interspersed protein 14.1 (SURFIN 14.1))
